Organism: Homo sapiens
Source: CORUM
Cell line: HeLa cells
Purification: coimmunoprecipitation
Reference: PMID 22232211

Subunits (2):
- RTN2 (reticulon 2): Reticulon-2
- SPAST (spastin): Spastin

Complex: RNT2-SPAST complex
It is shown that the RTN2/SPG12 protein interacts with spastin and that this interaction requires sequences of the spastin protein that contain the predicted hairpin membrane domain.
Synonyms: SPG4-SPG12 complex
Functions: microtubule; endoplasmic reticulum organization
Disease: Mutations in the ER-shaping protein reticulon 2 cause the axon-degenerative disorder hereditary spastic paraplegia type 12 (SPG12).
